SynGO synapse annotation of Slc6a6
Organism: Mus musculus
Type: Gene Ontology causal activity model
Rationale: The taurine transporter is an integral membrane protein (see reference) and localizes in cultured striatal neurons to cell bodies and dendrites (co-localization with MAP2). Antibody: rabbit anti-taurine transporterserum Tau11-A (DPC Biermann, Bad Nauheim, Germany,1 : 500); No KO control. 21/8/2017 Pim - The synapse localization is in part evidenced by the effect of the TAUT KO on synapse physiology. This means that the dendritic localization is "postsynaptic". - Based on the known transmembrane topology of the protein, the "integral component of ... membrane" term was chosen.. Experimental description: Acutely isolated neurons were obtained from 6- to11-week-old TAUT knockout (KO, n = 11) and wild-type(WT, n = 10) mice, while primary cultures were madefrom newborn TAUT KO (n = 30) and WT (n = 27)mice.

Annotated activities:
1. activity of Slc6a6 [cell-based assay, immunodetection assay, knockout, microscopy, patch-clamp recording: PMID 17962336]
   occurs in: postsynaptic membrane (part of GABA-ergic synapse (part of striatum)) [PMID 17962336]

Gene products: Slc6a6